EC 3.4.22.15: cathepsin L (BRENDA) (part 6 of 22)

Metals and ions:
- Ca2+ (202.43% relative activity at 1 mM); Misgurnus mizolepis [Ahn 2010]
- K+ (141.16% relative activity at 1 mM); Misgurnus mizolepis [Ahn 2010]
- Mg2+ (295.3% relative activity at 5 mM); Misgurnus mizolepis [Ahn 2010]

Activators (+):
- cell treatment with lipopolysaccharids induces expression of cytoplasmic CatL; Homo sapiens [Sever 2007]
- thiol reagents are required for activity; Homo sapiens [BRENDA reference 755110]
- under moderate hypoxic conditions of 1% O2, intracellular expression of cathepsin L is up-regulated. Hypoxia significantly increases only the expression of the transcript which contains the complete internal ribosome entry site, but inhibits promoter activity; Homo sapiens [Jean 2008]
- 2-mercaptoethanol (enhances activity); Oncorhynchus keta [Yamashita 1990]
- 2-mercaptoethanol (strong activation of hydrolysis of insulin or albumin, at pH 4.0 and at pH 5.5); Rattus norvegicus [Kooistra 1982]
- 7beta-hydroxycholesterol (significantly enhances cathepsin L in cells from healthy donors but not in cells from coronary artery disease patients); Homo sapiens [Li 2009a]
- ATP (activates); Rattus norvegicus [Kirschke 1977]
- ATP (maximal activity in presence of EDTA); Rattus norvegicus [Reddy 1992]
- Brij 35 (329.61% relative activity at 0.01% (v/v)); Misgurnus mizolepis [Ahn 2010]
- CoA (activates); Rattus norvegicus [Kirschke 1977]
- Cys (150 mM, required for full activation); Ovis aries [Dennison 1992]
- Cys (activates); Rattus norvegicus, Cyprinus carpio [Aranishi 1997, Reddy 1992]
- Cys (strong activation of hydrolysis of insulin or albumin, at pH 4.0 and at pH 5.5); Rattus norvegicus [Kooistra 1982]
- cystatin (activates); Ovis aries [Dennison 1992]
- cysteamine (strong activation of hydrolysis of insulin or albumin, at pH 4.0 and at pH 5.5); Rattus norvegicus [Kooistra 1982]
- cysteine (activation with 10 mM cysteine-HCl for 2 h at 37°C); Fasciola hepatica, Fasciola gigantica [Norbury 2011]
- dibutyryl-cAMP (treatment of cells for identification of formerly N-linked glycopeptides. Treatment results in upregulation of follistatin-related protein 1, cathepsin L, and neuroblastoma suppressor of tumorigenicity, and the downregulation of tenascin C and cationin-dependent mannose-6-phosphate receptor); Homo sapiens [Hill 2009]
- dithiothreitol (0.3 mM, slight activation); Oryctolagus cuniculus [Okitani 1980]
- dithiothreitol (1 mM, 110% of initial activity); Apostichopus japonicus [Zhu 2008a]
- dithiothreitol (172% activity in the presence of 2 mM dithiothreitol and 1 mM EDTA, dithiothreitol alone does not inhibit activity); Hypophthalmichthys molitrix [Liu 2006b]
- dithiothreitol (325% activity at 2 mM dithiothreitol); Gadus chalcogrammus [Hu 2007b]
- dithiothreitol (70% activation with 1.5 mM); Aphis gossypii [Deraison 2004]
- dithiothreitol (enhances activity); Oncorhynchus keta [Yamashita 1990]
- dithiothreitol (proteolytic activity requires presence of dithiothreitol. Autoproteolytic maturation of 68000 Da precursor to 61000 Da mature enzyme in presence of dithiothreitol); Clostridioides difficile [Janoir 2007]
- dithiothreitol (stimulates at 2 mM); Trypanosoma theileri [Rodrigues 2010]
- dithiothreitol (strong activation of hydrolysis of insulin or albumin, at pH 4.0 and at pH 5.5); Rattus norvegicus [Kooistra 1982]
- EDTA (1 mM, 106% of initial activity); Apostichopus japonicus [Zhu 2008a]
- EDTA (about 3fold activation at 5 mM); Haliotis discus hannai [Shen 2015]
- EDTA (activates); Rattus norvegicus [Kirschke 1977]
- EDTA (enhances activity); Oncorhynchus keta [Yamashita 1990]
- EDTA (essential for activity); Oryctolagus cuniculus [Okitani 1980]
- EDTA (the enzyme activity increases obviously in the presence of 5 mM EDTA); Decapterus maruadsi [Zhong 2012]
- EGTA (about 3fold activation at 5 mM); Haliotis discus hannai [Shen 2015]
- glutathione (strong activation of hydrolysis of insulin or albumin, at pH 4.0 and at pH 5.5); Rattus norvegicus [Kooistra 1982]
- heparin sulfate (heparin sulfate (0.02 mg/ml) has no detectable effect on the rate of hydrolysis of the substrate at 0.0025 mM while it increases by 10fold the rate of substrate hydrolysis at 0.05 mM); Trypanosoma brucei [Costa 2012]
- L-cysteine (114% activity at 5 mM); Hypophthalmichthys molitrix [Liu 2006b]
- protegrin-3 (a porcine cathelicidin, molecular weight 11.7 kDa. The cathelin-like domain efficiently activates human cathepsin L. Partial deletion of the L2 loop of cathelin-like domain, a structurally equivalent region important ininteraction of cystatins with proteases, significantly decreases its activating effect on cathepsin L. Proposal of a complex model based on this functional loop, with the cathelin-like domain fitting into the active cleft of the enzyme in an analogous way as cystatin B does); Homo sapiens [Zhu 2008b]
- proteinase inhibitor for serine protease (113% activity at 0.1 g/l); Gadus chalcogrammus [Hu 2007b]
- SDS (201.87% relative activity at 0.01% (v/v)); Misgurnus mizolepis [Ahn 2010]
- Soybean trypsin inhibitor (activates); Rattus norvegicus [Kirschke 1977]
- thiol-reducing agent (required); Oncorhynchus keta [Yamashita 1990]
- thiol-reducing agent (required for hydrolysis of benzyloxycarbonyl-Phe-Arg-4-methylcoumarin 7-amide); Gallus gallus [Dufour 1987]
- thiol-reducing reagent (required for activation); Agama stellio stellio [Al-Jassabi 2000]
- Triton X-100 (208.82% relative activity at 0.05% (v/v)); Misgurnus mizolepis [Ahn 2010]
- Tween 20 (337.68% relative activity at 0.01% (v/v)); Misgurnus mizolepis [Ahn 2010]
- Urea (enhances hydrolysis of azocasein); Cavia porcellus [McDonald 1988]

Inhibitors (-):
- MHC class II-associated invariant chain fragment from human kidney that has inhibitory effect on the enzyme; Homo sapiens [Ogrinc 1993]
- development and synthesis of a clickable and tagless activity-based probes of cathepsin L, method, overview. The probe KDP-1 is highly efficient, active-site directed and activity-dependent, selective, cell penetrable, and non-toxic to human cells. Using a zebrafish model, it is schown that the probe can inhibit cathepsin L function in vivo during the hatching process. KDP-1 exhibits a strong time dependent inactivation of cathepsin L activity, although with about 10fold lower rate than KD-1; Homo sapiens [Dana 2019]
- endogenous cysteine peptidase inhibitors like stefin B act in safe-guarding mammalian cells by their presence in the cyto- or nucleoplasm, and thus protect from activities of proteolytic enzymes leaking into the cytoplasm upon, for instance, non-intended rupture of endolysosomes in pathological situations; Homo sapiens [Tamhane 2016]
- heparin cofactor II and plasminogen activator inhibitor 1 do not inhibit cathepsin L; Homo sapiens [Fortenberry 2010]
- histones do not inhibit cathepsin L activity even at a 100fold molar excess (0.00215 mM histone concentration); Homo sapiens [Ceru 2010]
- in vivo inhibitor from bovine skeletal muscle, purification, MW 30000 Da; Rattus norvegicus [Berri 1998]
- insensitive to K+, phenylmethylsulfonylfluoride and pepstatin A; Hypophthalmichthys molitrix [Liu 2006b]
- native cathepsin L was completely inhibited by 0.001, 0.004, or 0.01 mM cathepsin L propeptide (10 min, pH 6.5, room temperature); Homo sapiens [Schilling 2009]
- natural products as inhibitors of recombinant cathepsin L of Leishmania mexicana, overview; Leishmania mexicana [de Sousa 2015]
- no inhibition by EDTA; Clonorchis sinensis [Ma 2019]
- no inhibition by EDTA, AEBSF, approtinin, and pepstatin A; Cricetulus griseus [Luo 2019]
- no inhibition by EDTA, PMSF, and pepstatin A; Homo sapiens [BRENDA reference 755110]
- no inhibition by pepstatin, phenylmethane sulfonyl fluoride; Oryctolagus cuniculus [Okitani 1980]
- no inhibition with 0.14 mM (2R,3R)-diethyl-1-[N-(tert-butoxycarbonyl)-(S)-leucyl-(S)-prolyl]aziridine-2,3-dicarboxylate, (2R,3R)-diethyl-1-[N-(tert-butoxycarbonyl)-(S)-leucyl-(R)-nipecotyl]aziridine-2,3-dicarboxylate, (2R,3R)-diethyl-1-[N-(tert-butoxycarbonyl)-(S)-leucyl-(S)-nipecotyl]aziridine-2,3-dicarboxylate, (2R,3R)-diethyl-1-[N-(tert-butoxycarbonyl)-(S)-leucyl-(R)-azetidine-2-carbonyl]aziridine-2,3-dicarboxylate, or (2S,3S)-dibenzyl-1-[N-(tert-butoxycarbonyl)-(S)-leucyl-(S)-prolyl]-aziridine-2,3-dicarboxylate; Homo sapiens [Vicik 2006]
- not inhibited by CA074Me; feline calicivirus, Murine norovirus 1, Porcine enteric sapovirus [Shivanna 2014]
- not inhibited by EDTA; Gadus chalcogrammus [Hu 2007b]
- not inhibited by N-(L-3-trans-(propylcarbamoyl)oxilane-2-carbonyl)-L-isoluecyl-L-proline (CA-074); Homo sapiens [Ueno 2009]
- not inhibited by N-ethylmaleimide, phenylmethylsulfonyl fluoride, antiprotinin, EDTA, EGTA, 1,10-phenanthroline, and pepstatin A; Patiria pectinifera [Lee 2012]
- not inhibited by aprotinin and benzamidine; Decapterus maruadsi [Zhong 2012]
- screening and identification of inhibitors of Trypanosoma brucei cathepsin L with antitrypanosomal activity, overview; Homo sapiens, Trypanosoma brucei brucei [Jefferson 2016]
- screening and identification of inhibitors of Trypanosoma brucei cathepsin L with antitrypanosomal activity, overview. No inhibition by 7 and 13; Trypanosoma brucei rhodesiense [Jefferson 2016]
- structure-based design of enzyme inhibitors through a computational study that combined virtual screening, molecular dynamics simulations, and binding free energy calculations. Docking protocol validation is carried out through the non-covalent re-docking of nitrile ((2S,4R)-1-[1-(4-chlorophenyl) cyclopropyl] carbonyl-4-(2-chlorophenyl) sulfonyl-N-[1-(iminomethyl)cyclopropyl] pyrrolidine-2-carboxamide) inhibitor into the active site of this protease, three-dimensional structure determination using the crystal structure of proFhCL1 C25G (PDB ID 2O6X) as a template; Fasciola hepatica [Hernandez Alvarez 2015]
- synthesis and biochemical evaluation of benzoylbenzophenone thiosemicarbazone analogues as potent and selective inhibitors of cathepsin L, molecular modeling, overview; Homo sapiens [Parker 2015]
- the enzyme is inhibited by cysteine proteases inhibitors; Agama stellio stellio [Al-Jassabi 2000]
- (((2S,3S)-epoxysuccinyl-(S)-leucyl)amino)-4-guanidinobutane; Homo sapiens [Vicik 2006]
- (13alpha,17alpha,20S,24Z)-3-hydroxylanosta-7,24-dien-26-oic acid (competitive inhibition); Homo sapiens [Ramalho 2014]
- (13alpha,17alpha,20S,24Z)-3-oxolanosta-7,24-dien-26-oic acid (competitive inhibition); Homo sapiens [Ramalho 2014]
- (2-fluorobenzophenone) thiosemicarbazone; Homo sapiens [Parker 2015]
- (2E)-2-(6-bromo-1,1-dioxido-2,3-dihydro-4H-thiochromen-4-ylidene)hydrazinecarbothioamide; Homo sapiens [Parker 2015]
- (2E)-2-(6-bromo-2,3-dihydro-4H-thiochromen-4-ylidene)hydrazinecarbothioamide; Homo sapiens [Parker 2015]
- (2E)-2-(6-bromo-2,3-dihydroquinolin-4(1H)-ylidene)hydrazinecarbothioamide; Homo sapiens [Parker 2015]
- (2E)-2-(6-nitro-2,3-dihydro-4H-thiochromen-4-ylidene)hydrazinecarbothioamide; Homo sapiens [Parker 2015]
- (2E)-2-(7-bromo-3,4-dihydronaphthalen-1(2H)-ylidene)hydrazinecarbothioamide; Homo sapiens [Kishore Kumar 2010]
- (2E)-2-[(2-fluorophenyl)(4-fluorophenyl)methylidene]hydrazinecarbothioamide; Homo sapiens [Kishore Kumar 2010]
- (2E)-2-[(3-bromophenyl)(3,4,5-trifluorophenyl)methylidene]hydrazinecarbothioamide; Homo sapiens [Kishore Kumar 2010]
- (2E)-2-[(3-bromophenyl)(3,5-dichlorophenyl)methylidene]hydrazinecarbothioamide; Homo sapiens [Kishore Kumar 2010]
- (2E)-2-[(3-bromophenyl)(3,5-difluorophenyl)methylidene]hydrazinecarbothioamide; Homo sapiens [Kishore Kumar 2010]
- (2E)-2-[(3-bromophenyl)(3-chlorophenyl)methylidene]hydrazinecarbothioamide; Homo sapiens [Kishore Kumar 2010]
- (2E)-2-[(3-bromophenyl)(3-fluorophenyl)methylidene]hydrazinecarbothioamide; Homo sapiens [Kishore Kumar 2010]
- (2E)-2-[(3-bromophenyl)(3-methylphenyl)methylidene]hydrazinecarbothioamide; Homo sapiens [Kishore Kumar 2010]
- (2E)-2-[(3-bromophenyl)(4-bromophenyl)methylidene]hydrazinecarbothioamide; Homo sapiens [Kishore Kumar 2010]
- (2E)-2-[(3-bromophenyl)(4-chlorophenyl)methylidene]hydrazinecarbothioamide; Homo sapiens [Kishore Kumar 2010]
- (2E)-2-[(3-bromophenyl)(4-fluorophenyl)methylidene]hydrazinecarbothioamide; Homo sapiens [Kishore Kumar 2010]
- (2E)-2-[(3-bromophenyl)(4-methylphenyl)methylidene]hydrazinecarbothioamide; Homo sapiens [Kishore Kumar 2010]
- (2E)-2-[(3-bromophenyl)[3-(trifluoromethyl)phenyl]methylidene]hydrazinecarbothioamide; Homo sapiens [Kishore Kumar 2010]
- (2E)-2-[(3-bromophenyl)[4-(trifluoromethyl)phenyl]methylidene]hydrazinecarbothioamide; Homo sapiens [Kishore Kumar 2010]
- (2E)-2-[(4-bromophenyl)(4-chlorophenyl)methylidene]hydrazinecarbothioamide; Homo sapiens [Kishore Kumar 2010]
- (2E)-2-[(4-bromophenyl)(4-fluorophenyl)methylidene]hydrazinecarbothioamide; Homo sapiens [Kishore Kumar 2010]
- (2E)-2-[(4-bromophenyl)(4-methylphenyl)methylidene]hydrazinecarbothioamide; Homo sapiens [Kishore Kumar 2010]
- (2E)-2-[(4-bromophenyl)[4-(trifluoromethyl)phenyl]methylidene]hydrazinecarbothioamide; Homo sapiens [Kishore Kumar 2010]
- (2E)-2-[6-(propan-2-yloxy)-2,3-dihydro-4H-thiochromen-4-ylidene]hydrazinecarbothioamide; Homo sapiens [Parker 2015]
- (2E)-2-[[3,5-bis(trifluoromethyl)phenyl](3-bromophenyl)methylidene]hydrazinecarbothioamide; Homo sapiens [Kishore Kumar 2010]
- (2E)-[(3E)-28-methoxy-28-oxours-12-en-3-ylidene]acetic acid (competitive inhibition); Homo sapiens [Ramalho 2014]
- (2E)-N'-(2-[(naphthalen-1-ylmethyl)sulfanyl]acetyl)-3-phenylprop-2-enehydrazide; Fasciola hepatica [Hernandez Alvarez 2015]
- (2R,3R)-dibenzyl-1-[N-(tert-butoxycarbonyl)-(S)-leucyl-(S)-prolyl]-aziridine-2,3-dicarboxylate; Homo sapiens [Vicik 2006]
- (2R,3R)-diethyl-1-[N-(tert-butoxycarbonyl)-(S)-leucyl-(R)-azetidine-2-carbonyl]aziridine-2,3-dicarboxylate; Homo sapiens [Vicik 2006]
- (2R,3R)-diethyl-1-[N-(tert-butoxycarbonyl)-(S)-leucyl-(R)-nipecotyl]aziridine-2,3-dicarboxylate; Homo sapiens [Vicik 2006]
- (2R,3R)-diethyl-1-[N-(tert-butoxycarbonyl)-(S)-leucyl-(S)-azetidine-2-carbonyl]aziridine-2,3-dicarboxylate; Homo sapiens [Vicik 2006]
- (2R,3R)-diethyl-1-[N-(tert-butoxycarbonyl)-(S)-leucyl-(S)-nipecotyl]aziridine-2,3-dicarboxylate; Homo sapiens [Vicik 2006]
- (2R,3R)-diethyl-1-[N-(tert-butoxycarbonyl)-(S)-leucyl-isonipecotyl]-aziridine-2,3-dicarboxylate; Homo sapiens [Vicik 2006]
- (2S,3S)-1-[N-(tert-butoxycarbonyl)-(R)-leucyl-(S)-nipecotyl]aziridine-2,3-dicarboxylic acid; Homo sapiens [Vicik 2006]
- (2S,3S)-1-[N-(tert-butoxycarbonyl)-(R)-phenylalanyl-(R)-alanyl]aziridine-2,3-dicarboxylic acid; Homo sapiens [Vicik 2006]
- (2S,3S)-1-[N-(tert-butoxycarbonyl)-(R)-phenylalanyl-(S)-alanyl]aziridine-2,3-dicarboxylic acid; Homo sapiens [Vicik 2006]
- (2S,3S)-1-[N-(tert-butoxycarbonyl)-(S)-leucyl-(R)-nipecotyl]aziridine-2,3-dicarboxylic acid; Homo sapiens [Vicik 2006]
- (2S,3S)-1-[N-(tert-butoxycarbonyl)-(S)-leucyl-(S)-nipecotyl]aziridine-2,3-dicarboxylic acid; Homo sapiens [Vicik 2006]
- (2S,3S)-1-[N-(tert-butoxycarbonyl)-(S)-leucyl-(S)-prolyl]aziridine-2,3-dicarboxylic acid; Homo sapiens [Vicik 2006]
- (2S,3S)-1-[N-(tert-butoxycarbonyl)-(S)-leucyl-isonipecotyl]aziridine-2,3-dicarboxylic acid; Homo sapiens [Vicik 2006]
- (2S,3S)-1-[N-(tert-butoxycarbonyl)-(S)-phenylalanyl-(R)-alanyl]aziridine-2,3-dicarboxylic acid; Homo sapiens [Vicik 2006]
- (2S,3S)-1-[N-(tert-butoxycarbonyl)-(S)-phenylalanyl-(S)-alanyl]aziridine-2,3-dicarboxylic acid; Homo sapiens [Vicik 2006]
- (2S,3S)-1-[N-(tert-butoxycarbonyl)-glycyl-(R)-nipecotyl]aziridine-2,3-dicarboxylic acid; Homo sapiens [Vicik 2006]
- (2S,3S)-1-[N-(tert-butoxycarbonyl)-glycyl-(R)-prolyl]aziridine-2,3-dicarboxylic acid; Homo sapiens [Vicik 2006]
- (2S,3S)-1-[N-(tert-butoxycarbonyl)-glycyl-(S)-nipecotyl]aziridine-2,3-dicarboxylic acid; Homo sapiens [Vicik 2006]
- (2S,3S)-1-[N-(tert-butoxycarbonyl)-glycyl-(S)-prolyl]aziridine-2,3-dicarboxylic acid; Homo sapiens [Vicik 2006]
- (2S,3S)-3-([(2S)-1-[(8-carbamimidamidooctyl)amino]-4-methyl-1-oxopentan-2-yl]carbamoyl)oxirane-2-carboxylic acid; Homo sapiens [Kishore Kumar 2010]
- (2S,3S)-dibenzyl-1-[1-[N-(tert-butoxycarbonyl)-(R)-leucyl]-(S)-aziridine-2-carbonyl]aziridine-2,3-dicarboxylate; Homo sapiens [Vicik 2006]
- (2S,3S)-dibenzyl-1-[1-[N-(tert-butoxycarbonyl)-(S)-leucyl]-(S)-aziridine-2-carbonyl]aziridine-2,3-dicarboxylate; Homo sapiens [Vicik 2006]
- (2S,3S)-dibenzyl-1-[biotinyl-6-aminohexanoyl]-aziridine-2,3-dicarboxylate; Homo sapiens [Vicik 2006]
- (2S,3S)-dibenzyl-1-[N-(tert-butoxycarbonyl)-(R)-leucyl-(R)-nipecotyl]aziridine-2,3-dicarboxylate; Homo sapiens [Vicik 2006]
- (2S,3S)-dibenzyl-1-[N-(tert-butoxycarbonyl)-(R)-leucyl-(R)-prolyl]-aziridine-2,3-dicarboxylate; Homo sapiens [Vicik 2006]
- (2S,3S)-dibenzyl-1-[N-(tert-butoxycarbonyl)-(R)-leucyl-(S)-nipecotyl]aziridine-2,3-dicarboxylate; Homo sapiens [Vicik 2006]
- (2S,3S)-dibenzyl-1-[N-(tert-butoxycarbonyl)-(R)-leucyl-(S)-prolyl]-aziridine-2,3-dicarboxylate; Homo sapiens [Vicik 2006]
- (2S,3S)-dibenzyl-1-[N-(tert-butoxycarbonyl)-(R)-phenylalanyl-(R)-alanyl]aziridine-2,3-dicarboxylate; Homo sapiens [Vicik 2006]
- (2S,3S)-dibenzyl-1-[N-(tert-butoxycarbonyl)-(R)-phenylalanyl-(S)-alanyl]aziridine-2,3-dicarboxylate; Homo sapiens [Vicik 2006]
- (2S,3S)-dibenzyl-1-[N-(tert-butoxycarbonyl)-(S)-leucyl-(R)-azetidine-2-carbonyl]aziridine-2,3-dicarboxylate; Homo sapiens [Vicik 2006]
- (2S,3S)-dibenzyl-1-[N-(tert-butoxycarbonyl)-(S)-leucyl-(R)-nipecotyl]aziridine-2,3-dicarboxylate; Homo sapiens [Vicik 2006]
- (2S,3S)-dibenzyl-1-[N-(tert-butoxycarbonyl)-(S)-leucyl-(R)-prolyl]-aziridine-2,3-dicarboxylate; Homo sapiens [Vicik 2006]
- (2S,3S)-dibenzyl-1-[N-(tert-butoxycarbonyl)-(S)-leucyl-(S)-azetidine-2-carbonyl]aziridine-2,3-dicarboxylate; Homo sapiens [Vicik 2006]
- (2S,3S)-dibenzyl-1-[N-(tert-butoxycarbonyl)-(S)-leucyl-(S)-nipecotyl]aziridine-2,3-dicarboxylate; Homo sapiens [Vicik 2006]
- (2S,3S)-dibenzyl-1-[N-(tert-butoxycarbonyl)-(S)-phenylalanyl-(R)-alanyl]aziridine-2,3-dicarboxylate; Homo sapiens [Vicik 2006]
- (2S,3S)-dibenzyl-1-[N-(tert-butoxycarbonyl)-(S)-phenylalanyl-(S)-alanyl]aziridine-2,3-dicarboxylate; Homo sapiens [Vicik 2006]
- (2S,3S)-dibenzyl-1-[N-(tert-butoxycarbonyl)-glycyl-(R)-nipecotyl]aziridine-2,3-dicarboxylate; Homo sapiens [Vicik 2006]
- (2S,3S)-dibenzyl-1-[N-(tert-butoxycarbonyl)-glycyl-(R)-prolyl]aziridine-2,3-dicarboxylate; Homo sapiens [Vicik 2006]
- (2S,3S)-dibenzyl-1-[N-(tert-butoxycarbonyl)-glycyl-(R+S)-nipecotyl]aziridine-2,3-dicarboxylate; Homo sapiens [Vicik 2006]
- (2S,3S)-dibenzyl-1-[N-(tert-butoxycarbonyl)-glycyl-(S)-pipecolyl]-aziridine-2,3-dicarboxylate; Homo sapiens [Vicik 2006]
- (2S,3S)-dibenzyl-1-[N-(tert-butoxycarbonyl)-glycyl-(S)-prolyl]aziridine-2,3-dicarboxylate; Homo sapiens [Vicik 2006]
- (2S,3S)-diethyl-1-[N-(tert-butoxycarbonyl)-(S)-leucyl-(R)-nipecotyl]aziridine-2,3-dicarboxylate; Homo sapiens [Vicik 2006]
- (2S,3S)-diethyl-1-[N-(tert-butoxycarbonyl)-(S)-leucyl-(S)-nipecotyl]aziridine-2,3-dicarboxylate; Homo sapiens [Vicik 2006]
- (2S,3S)-diethyl-1-[N-(tert-butoxycarbonyl)-(S)-leucyl-(S)-prolyl]aziridine-2,3-dicarboxylate; Homo sapiens [Vicik 2006]
- (2S,3S)-diethyl-1-[N-(tert-butoxycarbonyl)-(S)-leucyl-isonipecotyl]-aziridine-2,3-dicarboxylate; Homo sapiens [Vicik 2006]
- (2S,3S)-oxirane-2,3-dicarboxylic acid 2-[((S)-1-benzylcarbamoyl-2-phenyl-ethyl)-amide] 3-[[2-(4-hydroxy-phenyl)-ethyl]-amide] (i.e. CAA0225. IC50 value for rat liver cathepsin B above 1 microM); Rattus norvegicus [Takahashi 2009]
- (2S,3S)-oxirane-2,3-dicarboxylic acid 2-[((S)-1-benzylcarbamoyl-2-phenyl-ethyl)-amide] 3-[[2-(4-hydroxy-phenyl)-ethyl]-amide] (i.e. CAA0225. Significantly inhibits degradation of long-lived proteins in HeLa and Huh-7 cells cultured under nutrient-deprived conditions. CAA0225 effectively inhibits degradation of microtubule-associated protein IA/IB light chain 3-II and gamma-aminobutyric acid (A) receptor-associated protein); Homo sapiens [Takahashi 2009]
- (2S,3S)-oxirane-2,3-dicarboxylic acid 2-[((S)-1-benzylcarbamoyl-2-phenyl-ethyl)-amide] 3-[[2-(4-hydroxy-phenyl)-ethyl]-amide] (specific inhibitor, CAA0225, more than 99% inhibition at 0.1 mM); Trypanosoma brucei [Steverding 2012]
- (2S,3S)-trans-epoxysuccinyl-L-leucylamido-3-methylbutane ethyl ester (0.1 mM); Helicoverpa armigera [Liu 2006a]
- (2S,3S+2R,3R)-dibenzyl-1-[desthiobiotinyl-6-aminohexanoyl]-aziridine-2,3-dicarboxylate; Homo sapiens [Vicik 2006]
- (2Z)-1-[(12R)-22-amino-12-[(1S)-2-(4-benzoylphenyl)-1-[[(benzyloxy)carbonyl]amino]ethyl]-6,13,22-trioxo-17,20-dioxa-7,14-diazadocos-1-yl]-2-[(2E)-3-(1-ethyl-3,3-dimethyl-5-sulfo-2,3-dihydro-1H-indol-2-yl)prop-2-en-1-ylidene]-3,3-dimethyl-2,3-dihydro-1H-indole-5-sulfonic acid; Homo sapiens [Dana 2019]
- (2Z)-2-[(2-bromophenyl)(3-bromophenyl)methylidene]hydrazinecarbothioamide; Homo sapiens [Kishore Kumar 2010]
- (2Z)-2-[(2-bromophenyl)(4-bromophenyl)methylidene]hydrazinecarbothioamide; Homo sapiens [Kishore Kumar 2010]
- (2Z)-2-[(2-fluorophenyl)(phenyl)methylidene]hydrazinecarbothioamide; Homo sapiens [Kishore Kumar 2010]
- (2Z)-2-[(3-bromo-2-fluorophenyl)(3-bromophenyl)methylidene]hydrazinecarbothioamide; Homo sapiens [Kishore Kumar 2010]
- (2Z)-2-[(3-bromo-4-fluorophenyl)(3-bromophenyl)methylidene]hydrazinecarbothioamide; Homo sapiens [Kishore Kumar 2010]
- (2Z)-2-[(3-bromophenyl)(2,3,4,5-tetrafluorophenyl)methylidene]hydrazinecarbothioamide; Homo sapiens [Kishore Kumar 2010]
- (2Z)-2-[(3-bromophenyl)(2,3-difluorophenyl)methylidene]hydrazinecarbothioamide; Homo sapiens [Kishore Kumar 2010]
- (2Z)-2-[(3-bromophenyl)(2,6-difluorophenyl)methylidene]hydrazinecarbothioamide; Homo sapiens [Kishore Kumar 2010]
- (2Z)-2-[(3-bromophenyl)(2-chlorophenyl)methylidene]hydrazinecarbothioamide; Homo sapiens [Kishore Kumar 2010]
- (2Z)-2-[(3-bromophenyl)(2-fluorophenyl)methylidene]hydrazinecarbothioamide; Homo sapiens [Kishore Kumar 2010]
- (2Z)-2-[(3-bromophenyl)(2-methylphenyl)methylidene]hydrazinecarbothioamide; Homo sapiens [Kishore Kumar 2010]
- (2Z)-2-[(4-bromophenyl)(2-fluorophenyl)methylidene]hydrazinecarbothioamide; Homo sapiens [Kishore Kumar 2010]
- (2Z)-2-[[3,5-bis(trifluoromethyl)phenyl](4-methylphenyl)methylidene]hydrazinecarbothioamide; Homo sapiens [Kishore Kumar 2010]
- (3-[[2-cyano-7-(2-cyclohexylethyl)-7H-pyrrolo[2,3-d]pyrimidin-6-yl]methoxy]phenyl)acetic acid (pyrrolopyrimidine inhibitor by modification of the P3 moieties); Homo sapiens [Irie 2008a]
- (3-bromo-2'-fluoro-3'-hydroxybenzophenone) thiosemicarbazone; Homo sapiens [Parker 2015]
- (3-bromo-3'-hydroxybenzophenone) thiosemicarbazone (a slowly reversible inhibitor of cathepsin L); Homo sapiens [Parker 2015]
- (3-hydroxybenzophenone) thiosemicarbazone; Homo sapiens [Parker 2015]
- (3E)-3-(carboxymethylidene)olean-12-en-28-oic acid (competitive inhibition); Homo sapiens [Ramalho 2014]
- (3E)-3-(carboxymethylidene)urs-12-en-28-oic acid (competitive inhibition); Homo sapiens [Ramalho 2014]
- (4-bromo-2'-fluoro-3'-hydroxybenzophenone) thiosemicarbazone; Homo sapiens [Parker 2015]
- (E)N-[(S)1-[(S)2-cyano-1-pyrrolidinecarbonyl]-3-methylbutyl]-2,3-diphenylacrylamide (selective towards cathepsin L over cathepsin B); Homo sapiens [Yadav 2008]
- (L-3-trans-carboxyoxirane-2-carbonyl)-L-leucine(3-methylbutyl)-amide (0.01 mg/ml); Rattus norvegicus [Ohshita 2006]
- (L-3-trans-propylcarbamoyloxirane-2-carbonyl)-L-isoleucyl-L-proline methyl ester (CA-074Me, more than 99% inhibition at 0.1 mM); Trypanosoma brucei [Steverding 2012]
- (N-[4-(5-benzoyl-1H-benzimidazol-2-yl)phenyl]-2-chlorobenzamide); Homo sapiens, Trypanosoma brucei brucei, Trypanosoma brucei rhodesiense [Jefferson 2016]
- (R)-S-2-(2-ethylphenylamino)-2-oxoethyl 2-(2-(tert-butoxycarbonylamino)-3-(1H-indol-3-yl)propanoyl)hydrazinecarbothioate (R-enantiomer, thiol ester containing a diacyl hydrazine functionality and one stereogenic center); Homo sapiens [Beavers 2008]
- (S)-2-(3,4-dihydroquinolin-1(2H)-yl)-2-oxoethyl 2-(2-(tert-butoxycarbonylamino)-3-(1H-indol-3-yl)propanoyl)hydrazinecarboxylate; Homo sapiens [Beavers 2008]
- (S)-S-2-(2-ethylphenylamino)-2-oxoethyl 2-(2-(tert-butoxycarbonylamino)-3-(1H-indol-3-yl)propanoyl)hydrazinecarbothioate (S-enantiomer, thiol ester containing a diacyl hydrazine functionality and one stereogenic center); Homo sapiens [Beavers 2008]
- 1,10-phenanthroline; Cyprinus carpio [Aranishi 1997]
- 1,10-phenanthroline (36.6% inhibition at 0.1 mM); Misgurnus mizolepis [Ahn 2010]
- 1,3,5-trisbenzoylbenzene thiosemicarbazone; Homo sapiens [Parker 2015]
- 1,3-bis(2-fluorobenzoyl)-5-bromobenzene thiosemicarbazone (molecular docking in the active site); Homo sapiens [Parker 2015]
- 1,3-bis(3-bromobenzoyl)-5-bromobenzene thiosemicarbazone; Homo sapiens [Parker 2015]
- 1,3-bis(3-bromobenzoyl)-5-hydroxybenzene thiosemicarbazone; Homo sapiens [Parker 2015]
- 1,3-bis(3-hydroxybenzoyl)-5-bromobenzene thiosemicarbazone; Homo sapiens [Parker 2015]
- 1,3-bis(3-methylbenzoyl)benzene thisosemicarbazone; Homo sapiens [Parker 2015]
- 1,3-bis(4-bromobenzoyl)benzene bis-thiosemicarbazone; Homo sapiens [Parker 2015]
- 1,3-bis(4-bromobenzoyl)benzene thiosemicarbazone; Homo sapiens [Parker 2015]
- 1,3-bis(4-fluorobenzoyl)benzene thiosemicarbazone; Homo sapiens [Parker 2015]
- 1,3-bis(4-hydroxybenzoyl)benzene thiosemicarbazone; Homo sapiens [Parker 2015]
- 1,3-bis(4-isopropoxybenzoyl)benzene thiosemicarbazone; Homo sapiens [Parker 2015]

References:
[McDonald 1988] McDonald, J.K.; Kadkhodayan, S. Cathepsin L: a latent proteinase in guinea pig sperm (1988), Biochem. Biophys. Res. Commun., 151, 827-835.
[Dufour 1987] Dufour, E.; Obled, A.; Valin, C.; Bechet, D.; Ribadeau-Dumas, B.; Huet, J.C. Purification and amino acid sequence of chicken liver cathepsin L (1987), Biochemistry, 26, 5689-5695.
[Berri 1998] Berri, M.; Rouchon, P.; Zabari, M.; Quali, A. Purification and characterization of a new potential in vivo inhibitor of cathepsin L from bovine skeletal muscle (1998), Comp. Biochem. Physiol. B, 119, 283-288.
[Kooistra 1982] Kooistra, T.; Millard, P.C.; Lloyd, J.B. Role of thiols in degradation of proteins by cathepsins (1982), Biochem. J., 204, 471-477.
[Aranishi 1997] Aranishi, F.; Ogata, H.; Hara, K.; Osatomi, K.; Ishihara, T.M. Purification and characterization of cathepsin L from hepatopancreas of carp Cyprinus carpio (1997), Comp. Biochem. Physiol. B, 118, 531-537.
[Okitani 1980] Okitani, A.; Matsukura, U.; Kato, H.; Fujimaki, M. Purification and some properties of a myofibrillar protein-degrading protease, cathepsin L, from rabbit skeletal muscle (1980), J. Biochem., 87, 1133-1143.
[Kirschke 1977] Kirschke, H.; Langner, J.; Wiederanders, B.; Ansorge, S.; Bohley, P. Cathepsin L. A new proteinase from rat-liver lysosomes (1977), Eur. J. Biochem., 74, 293-301.
[Ogrinc 1993] Ogrinc, T.; Dolenc, I.; Ritonja, A.; Turk, V. Purification of the complex of cathepsin L and the MHC class II-associated invariant chain fragment from human kidney (1993), FEBS Lett., 336, 555-559.
[Reddy 1992] Reddy, C.K.; Dhar, S.C. Purification and characterization of collagenolytic property of renal cathepsin L from arthritic rat (1992), Int. J. Biochem., 24, 1465-1473.
[Yamashita 1990] Yamashita, M.; Konagaya, S. Purification and characterization of cathepsin I from the white muscle of chum salmon, Oncorhynchus keta (1990), Comp. Biochem. Physiol. B, 96, 247-252.
[Dennison 1992] Dennison, C.; Pike, R.; Coetzer, T.; Kirk, K. Characterization of the activity and stability of single-chain cathepsin L and of proteolytically active cathepsin L/cystatin complexes (1992), Biol. Chem. Hoppe-Seyler, 373, 419-425.
[Al-Jassabi 2000] Al-Jassabi, S. Purification and characterization of cathepsin L from skeletal muscle of the lizard Agama stellio stellio (2000), Biochemistry (Moscow), 65, 959-962.
[Deraison 2004] Deraison, C.; Darboux, I.; Duportets, L.; Gorojankina, T.; Rahbe, Y.; Jouanin, L. Cloning and characterization of a gut-specific cathepsin L from the aphid Aphis gossypii (2004), Insect Mol. Biol., 13, 165-177.
[Ohshita 2006] Ohshita, T.; Hiroi, Y. Cathepsin L plays an important role in the lysosomal degradation of L-lactate dehydrogenase (2006), Biosci. Biotechnol. Biochem., 70, 2254-2261.
[Vicik 2006] Vicik, R.; Busemann, M.; Gelhaus, C.; Stiefl, N.; Scheiber, J.; Schmitz, W.; Schulz, F.; Mladenovic, M.; Engels, B.; Leippe, M.; Baumann, K.; Schirmeister, T. Aziridide-based inhibitors of cathepsin L: synthesis, inhibition activity, and docking studies (2006), ChemMedChem, 1, 1126-1141.
[Hu 2007b] Hu, Y.; Morioka, K.; Itoh, Y. Hydrolysis of surimi paste from walleye pollock (Theragra chalcogramma) by cysteine proteinase cathepsin L and effect of the proteinase inhibitor (E-64) on gelation (2007), Food Chem., 104, 702-708.
[Liu 2006a] Liu, J.; Shi, G.P.; Zhang, W.Q.; Zhang, G.R.; Xu, W.H. Cathepsin L function in insect moulting: molecular cloning and functional analysis in cotton bollworm, Helicoverpa armigera (2006), Insect Mol. Biol., 15, 823-834.
[Liu 2006b] Liu, H.; Yin, L.; Zhang, N.; Li, S.; Ma, C. Purification and characterization of cathepsin L from the muscle of silver carp (Hypophthalmichthys molitrix) (2006), J. Agric. Food Chem., 54, 9584-9591.
[Sever 2007] Sever, S.; Altintas, M.M.; Nankoe, S.R.; Moeller, C.C.; Ko, D.; Wei, C.; Henderson, J.; del Re, E.C.; Hsing, L.; Erickson, A.; Cohen, C.D.; Kretzler, M.; Kerjaschki, D.; Rudensky, A.; Nikolic, B.; Reiser, J. Proteolytic processing of dynamin by cytoplasmic cathepsin L is a mechanism for proteinuric kidney disease (2007), J. Clin. Invest., 117, 2095-2104.
[Li 2009a] Li, W.; Kornmark, L.; Jonasson, L.; Forssell, C.; Yuan, X.M. Cathepsin L is significantly associated with apoptosis and plaque destabilization in human atherosclerosis (2009), Atherosclerosis, 202, 92-102.
[Jean 2008] Jean, D.; Rousselet, N.; Frade, R. Cathepsin L expression is up-regulated by hypoxia in human melanoma cells: role of its 5-untranslated region (2008), Biochem. J., 413, 125-134.
[Takahashi 2009] Takahashi, K.; Ueno, T.; Tanida, I.; Minematsu-Ikeguchi, N.; Murata, M.; Kominami, E. Characterization of CAA0225, a novel inhibitor specific for cathepsin L, as a probe for autophagic proteolysis (2009), Biol. Pharm. Bull., 32, 475-479.
[Irie 2008a] Irie, O.; Ehara, T.; Iwasaki, A.; Yokokawa, F.; Sakaki, J.; Hirao, H.; Kanazawa, T.; Teno, N.; Horiuchi, M.; Umemura, I.; Gunji, H.; Masuya, K.; Hitomi, Y.; Iwasaki, G.; Nonomura, K.; Tanabe, K.; Fukaya, H.; Kosaka, T.; Snell, C.R.; Hallett, A. Discovery of selective and nonpeptidic cathepsin S inhibitors (2008), Bioorg. Med. Chem. Lett., 18, 3959-3962.
[Zhu 2008a] Zhu, B.W.; Zhao, L.L.; Sun, L.M.; Li, D.M.; Murata, Y.; Yu, L.; Zhang, L. Purification and characterization of a cathepsin L-like enzyme from the body wall of the sea cucumber Stichopus japonicus (2008), Biosci. Biotechnol. Biochem., 72, 1430-1437.
[Beavers 2008] Beavers, M.P.; Myers, M.C.; Shah, P.P.; Purvis, J.E.; Diamond, S.L.; Cooperman, B.S.; Huryn, D.M.; Smith, A.B. Molecular docking of cathepsin L inhibitors in the binding site of papain (2008), J. Chem. Inf. Model., 48, 1464-1472.
[Yadav 2008] Yadav, M.R.; Shinde, A.K.; Chouhan, B.S.; Giridhar, R.; Menard, R. Peptidomimetic 2-cyanopyrrolidines as potent selective cathepsin L inhibitors (2008), J. Enzyme Inhib. Med. Chem., 23, 190-197.
[Zhu 2008b] Zhu, S.; Wei, L.; Yamasaki, K.; Gallo, R.L. Activation of cathepsin L by the cathelin-like domain of protegrin-3 (2008), Mol. Immunol., 45, 2531-2536.
[Hill 2009] Hill, J.J.; Moreno, M.J.; Lam, J.C.; Haqqani, A.S.; Kelly, J.F. Identification of secreted proteins regulated by cAMP in glioblastoma cells using glycopeptide capture and label-free quantification (2009), Proteomics, 9, 535-549.
[Ahn 2010] Ahn, S.J.; Sung, J.H.; Kim, N.Y.; Lee, A.R.; Jeon, S.J.; Lee, J.S.; Kim, J.K.; Chung, J.K.; Lee, H.H. Molecular cloning, expression, and characterization of cathepsin L from mud loach (Misgurnus mizolepis) (2010), Appl. Biochem. Biotechnol., 162, 1858-1871.
[Ueno 2009] Ueno, T.; Takahashi, K. A cathepsin L-specific inhibitor preferentially inhibits degradation of autophagosomal LC3 and GABARAP in HeLa and Huh-7 cells (2009), Autophagy, 5, 878-879.
[Fortenberry 2010] Fortenberry, Y.M.; Brandal, S.; Bialas, R.C.; Church, F.C. Protein C inhibitor regulates both cathepsin L activity and cell-mediated tumor cell migration (2010), Biochim. Biophys. Acta, 1800, 580-590.
[Schilling 2009] Schilling, K.; Körner, A.; Sehmisch, S.; Kreusch, A.; Kleint, R.; Benedix, Y.; Schlabrakowski, A.; Wiederanders, B. Selectivity of propeptide-enzyme interaction in cathepsin L-like cysteine proteases (2009), Biol. Chem., 390, 167-174.
[Kishore Kumar 2010] Kishore Kumar, G.D.; Chavarria, G.E.; Charlton-Sevcik, A.K.; Arispe, W.M.; Macdonough, M.T.; Strecker, T.E.; Chen, S.E.; Siim, B.G.; Chaplin, D.J.; Trawick, M.L.; Pinney, K.G. Design, synthesis, and biological evaluation of potent thiosemicarbazone based cathepsin L inhibitors (2010), Bioorg. Med. Chem. Lett., 20, 1415-1419.
[Ceru 2010] Ceru, S.; Konjar, S.; Maher, K.; Repnik, U.; Krizaj, I.; Bencina, M.; Renko, M.; Nepveu, A.; Zerovnik, E.; Turk, B.; Kopitar-Jerala, N. Stefin B interacts with histones and cathepsin L in the nucleus (2010), J. Biol. Chem., 285, 10078-10086.
[Rodrigues 2010] Rodrigues, A.C.; Garcia, H.A.; Ortiz, P.A.; Cortez, A.P.; Martinkovic, F.; Paiva, F.; Batista, J.S.; Minervino, A.H.; Campaner, M.; Pral, E.M.; Alfieri, S.C.; Teixeira, M.M. Cysteine proteases of Trypanosoma (Megatrypanum) theileri: Cathepsin L-like gene sequences as targets for phylogenetic analysis, genotyping diagnosis (2010), Parasitol. Int., 59, 318-325.
[Costa 2012] Costa, T.F.; Reis, F.C.; Lima, A.P. Substrate inhibition and allosteric regulation by heparan sulfate of Trypanosoma brucei cathepsin L (2012), Biochim. Biophys. Acta, 1824, 493-501.
[Norbury 2011] Norbury, L.J.; Beckham, S.; Pike, R.N.; Grams, R.; Spithill, T.W.; Fecondo, J.V.; Smooker, P.M. Adult and juvenile Fasciola cathepsin L proteases: different enzymes for different roles (2011), Biochimie, 93, 604-611.
[Janoir 2007] Janoir, C.; Pechine, S.; Grosdidier, C.; Collignon, A. Cwp84, a surface-associated protein of Clostridium difficile, is a cysteine protease with degrading activity on extracellular matrix proteins (2007), J. Bacteriol., 189, 7174-7180.
[Lee 2012] Lee, A.R.; Bak, H.J.; Kim, N.Y.; Kim, M.S.; Go, H.J.; Han, J.W.; Ahn, S.J.; Park, N.G.; Chung, J.K.; Lee, H.H. Cloning, heterologous expression, and enzymatic characterization of cathepsin L from starfish (Asterina pectinifera) (2012), Biosci. Biotechnol. Biochem., 76, 2342-2346.
[Ramalho 2014] Ramalho, S.D.; De Sousa, L.R.; Nebo, L.; Maganhi, S.H.; Caracelli, I.; Zukerman-Schpector, J.; Lima, M.I.; Alves, M.F.; Da Silva, M.F.; Fernandes, J.B.; Vieira, P.C. Triterpenoids as novel natural inhibitors of human cathepsin L (2014), Chem. Biodivers., 11, 1354-1363.
[Zhong 2012] Zhong, C.; Cai, Q.; Liu, G.; Sun, L.; Hara, K.; Su, W.; Cao, M. Purification and characterisation of cathepsin L from the skeletal muscle of blue scad (Decapterus maruadsi) and comparison of its role with myofibril-bound serine proteinase in the degradation of myofibrillar proteins (2012), Food Chem., 133, 1560-1568.
[Steverding 2012] Steverding, D.; Sexton, D.W.; Wang, X.; Gehrke, S.S.; Wagner, G.K.; Caffrey, C.R. Trypanosoma brucei: chemical evidence that cathepsin L is essential for survival and a relevant drug target (2012), Int. J. Parasitol., 42, 481-488.
[Shivanna 2014] Shivanna, V.; Kim, Y.; Chang, K.O. Endosomal acidification and cathepsin L activity is required for calicivirus replication (2014), Virology, 464-465, 287-295.
[Tamhane 2016] Tamhane, T.; Lllukkumbura, R.; Lu, S.; Maelandsmo, G.M.; Haugen, M.H.; Brix, K. Nuclear cathepsin L activity is required for cell cycle progression of colorectal carcinoma cells (2016), Biochimie, 122, 208-218 .
[Dana 2019] Dana, D.; Garcia, J.; Bhuiyan, A.I.; Rathod, P.; Joo, L.; Novoa, D.A.; Paroly, S.; Fath, K.R.; Chang, E.J.; Pathak, S.K. Cell penetrable, clickable and tagless activity-based probe of human cathepsin L (2019), Bioorg. Chem., 85, 505-514 .
[Parker 2015] Parker, E.N.; Song, J.; Kishore Kumar, G.D.; Odutola, S.O.; Chavarria, G.E.; Charlton-Sevcik, A.K.; Strecker, T.E.; Barnes, A.L.; Sudhan, D.R.; Wittenborn, T.R.; Siemann, D.W.; Horsman, M.R.; Chaplin, D.J.; Trawick, M.L.; Pinney, K.G. Synthesis and biochemical evaluation of benzoylbenzophenone thiosemicarbazone analogues as potent and selective inhibitors of cathepsin L (2015), Bioorg. Med. Chem., 23, 6974-6992 .
[Luo 2019] Luo, H.; Tie, L.; Cao, M.; Hunter, A.K.; Pabst, T.M.; Du, J.; Field, R.; Li, Y.; Wang, W.K. Cathepsin L causes proteolytic cleavage of chinese-hamster-ovary cell expressed proteins during processing and storage identification, characterization, and mitigation (2019), Biotechnol. Prog., 35, e2732 .
[Jefferson 2016] Jefferson, T.; McShan, D.; Warfield, J.; Ogungbe, I.V. Screening and identification of inhibitors of Trypanosoma brucei cathepsin L with antitrypanosomal activity (2016), Chem. Biol. Drug Des., 87, 154-158 .
[de Sousa 2015] de Sousa, L.R.; Wu, H.; Nebo, L.; Fernandes, J.B.; da Silva, M.F.; Kiefer, W.; Schirmeister, T.; Vieira, P.C. Natural products as inhibitors of recombinant cathepsin L of Leishmania mexicana (2015), Exp. Parasitol., 156, 42-48 .
[Shen 2015] Shen, J.D.; Cai, Q.F.; Yan, L.J.; Du, C.H.; Liu, G.M.; Su, W.J.; Ke, C.; Cao, M.J. Cathepsin L is an immune-related protein in Pacific abalone (Haliotis discus hannai) - purification and characterization (2015), Fish Shellfish Immunol., 47, 986-995 .
[Ma 2019] Ma, C.; Liang, K.; Tang, L.; He, S.; Liu, X.; He, M.; Li, Y. Identification and characteristics of a cathepsin L-like cysteine protease from Clonorchis sinensis (2019), Parasitol. Res., 118, 829-835 .
[Hernandez Alvarez 2015] Hernandez Alvarez, L.; Naranjo Feliciano, D.; Hernandez Gonzalez, J.E.; de Oliveira Soares, R.O.; Barreto Gomes, D.E.; Pascutti, P.G. Insights into the Interactions of Fasciola hepatica cathepsin L3 with a substrate and potential novel inhibitors through in silico approaches (2015), PLoS Negl. Trop. Dis., 9, e0003759 .
[BRENDA reference 755110] BRENDA reference 755110